Polycomb repressive complex 3 (PRC3)

Organism: Homo sapiens

Subunits:
Polycomb protein EED (EED, UniProt O75530). Polycomb group (PcG) protein. Component of the PRC2/EED-EZH2 complex, which methylates 'Lys-9' and 'Lys-27' of histone H3, leading to transcriptional repression of the affected target gene. Also recognizes 'Lys-26' trimethylated histone H1 with the effect of inhibiting PRC2 complex methyltransferase activity on nucleosomal histone H3 'Lys-27', whereas H3 'Lys-27' recognition has the opposite effect, enabling the propagation of this repressive mark. The PRC2/EED-EZH2 complex may also serve as a recruiting platform for DNA methyltransferases, thereby linking two epigenetic repression systems. Genes repressed by the PRC2/EED-EZH2 complex include HOXC8, HOXA9, MYT1 and CDKN2A.
Histone-lysine N-methyltransferase EZH2 (EZH2, UniProt Q15910), EC 2.1.1.43. Polycomb group (PcG) protein. Catalytic subunit of the PRC2/EED-EZH2 complex, which methylates 'Lys-9' (H3K9me) and 'Lys-27' (H3K27me) of histone H3, leading to transcriptional repression of the affected target gene. Able to mono-, di- and trimethylate 'Lys-27' of histone H3 to form H3K27me1, H3K27me2 and H3K27me3, respectively. Compared to EZH2-containing complexes, it is more abundant in embryonic stem cells and plays a major role in forming H3K27me3, which is required for embryonic stem cell identity and proper differentiation. The PRC2/EED-EZH2 complex may also serve as a recruiting platform for DNA methyltransferases, thereby linking two epigenetic repression systems. Genes repressed by the PRC2/EED-EZH2 complex include HOXC8, HOXA9, MYT1, CDKN2A and retinoic acid target genes. EZH2 can also methylate non-histone proteins such as the transcription factor GATA4.
Histone-binding protein RBBP4 (RBBP4, UniProt Q09028). Core histone-binding subunit that may target chromatin assembly factors, chromatin remodeling factors and histone deacetylases to their histone substrates in a manner that is regulated by nucleosomal DNA. Component of several complexes which regulate chromatin metabolism. These include the chromatin assembly factor 1 (CAF-1) complex, which is required for chromatin assembly following DNA replication and DNA repair; the core histone deacetylase (HDAC) complex, which promotes histone deacetylation and consequent transcriptional repression; the nucleosome remodeling and histone deacetylase complex (the NuRD complex), which promotes transcriptional repression by histone deacetylation and nucleosome remodeling; the PRC2/EED-EZH2 complex, which promotes repression of homeotic genes during development; and the NURF (nucleosome remodeling factor) complex.
Histone-binding protein RBBP7 (RBBP7, UniProt Q16576). Core histone-binding subunit that may target chromatin remodeling factors, histone acetyltransferases and histone deacetylases to their histone substrates in a manner that is regulated by nucleosomal DNA. Component of several complexes which regulate chromatin metabolism. These include the type B histone acetyltransferase (HAT) complex, which is required for chromatin assembly following DNA replication; the core histone deacetylase (HDAC) complex, which promotes histone deacetylation and consequent transcriptional repression; the nucleosome remodeling and histone deacetylase complex (the NuRD complex), which promotes transcriptional repression by histone deacetylation and nucleosome remodeling; and the PRC2/EED-EZH2 complex, which promotes repression of homeotic genes during development; and the NURF (nucleosome remodeling factor) complex.
Polycomb protein SUZ12 (SUZ12, UniProt Q15022). Polycomb group (PcG) protein. Component of the PRC2/EED-EZH2 complex, which methylates 'Lys-9' (H3K9me) and 'Lys-27' (H3K27me) of histone H3, leading to transcriptional repression of the affected target gene. The PRC2/EED-EZH2 complex may also serve as a recruiting platform for DNA methyltransferases, thereby linking two epigenetic repression systems. Genes repressed by the PRC2/EED-EZH2 complex include HOXC8, HOXA9, MYT1 and CDKN2A.